A drug

[Properties]
- Formula: C25H37N5O3
- Exact mass: 455.2896
- Mol weight: 455.59

[Efficacy]
- Prokinetic, Serotonin receptor agonist

[Targets]
- HTR4

[Pathways of the targets]
- Calcium signaling pathway (hsa04020)
- cAMP signaling pathway (hsa04024)
- Neuroactive ligand-receptor interaction (hsa04080)
- Serotonergic synapse (hsa04726)

[Interactions]
- DDI search

[Class]
- Gastrointestinal agent
- DG01763  Propulsive

Name of this drug: Felcisetrag (USAN/INN)
KEGG drug D12157

[Classification]
- Drug groups > Gastrointestinal agent > DG01763  Propulsive
- Target-based classification of drugs > G Protein-coupled receptors > Rhodopsin family > Serotonin > HTR4

[Comment]
- Treatment of gastrointestinal (GI) motility disorders

[Cross-references]
- CAS: 916075-84-8
- PubChem: 497620570
